# Elobixibat hydrate (JAN)
KEGG drug D10795
Also called: Goofice (TN)

[Properties]
* Formula: C36H45N3O7S2. H2O
* Exact mass: 713.2805
* Mol weight: 713.91

[Efficacy]
* Laxative, Bile acid transporter (ASBT/IBAT) inhibitor

[Targets]
* SLC10A2 (ASBT, IBAT)

[Pathways of the targets]
* Bile secretion (hsa04976)

[Interactions]
* Transporter inhibition: ABCB1

[Class]
* Transporter inhibitor
* DG01622  ABCB1 inhibitor

[Classification]
* Anatomical Therapeutic Chemical (ATC) classification > A ALIMENTARY TRACT AND METABOLISM > A06 DRUGS FOR CONSTIPATION > A06A DRUGS FOR CONSTIPATION > A06AX Other drugs for constipation > A06AX09 Elobixibat
* Therapeutic category of drugs in Japan > 2  Agents affecting individual organs > 23  Digestive organ agents > 235  Purgatives, clysters > 2359  Others
* Drug groups > Transporter inhibitor > DG01622  ABCB1 inhibitor > DG01924  Elobixibat
* Target-based classification of drugs > Transporters > Solute carrier family > SLC10 > SLC10A2 (ASBT, IBAT)
* New drug approvals in Japan [br08318.html] > Drugs with new active ingredients
* New drug approvals in the USA, Europe and Japan [br08328.html] > Approval dates by FDA, EMA and PMDA
* Drug metabolizing enzymes and transporters [br08309.html] > Drug transporters

[Comment]
* Treatment of chronic idiopathic constipation
* Therapeutic category: 2359
* ATC code: A06AX09
* Chemical structure group: DG01924
* Product (DG01924): D10795<JP>

[Cross-references]
* PubChem: 316933531
